TNFRSF11A-TRAF6-SRC complex

Organism: Homo sapiens

Subunits:
Proto-oncogene tyrosine-protein kinase Src (SRC, UniProt P12931), EC 2.7.10.2. ATP + a [protein]-L-tyrosine = ADP + a [protein]-L-tyrosine phosphate
Tumor necrosis factor receptor superfamily member 11A (TNFRSF11A, UniProt Q9Y6Q6). Receptor for TNFSF11/RANKL/TRANCE/OPGL; essential for RANKL-mediated osteoclastogenesis. Involved in the regulation of interactions between T-cells and dendritic cells.
TNF receptor-associated factor 6 (TRAF6, UniProt Q9Y4K3), EC 2.3.2.27. E3 ubiquitin ligase that, together with UBE2N and UBE2V1, mediates the synthesis of 'Lys-63'-linked-polyubiquitin chains conjugated to proteins, such as IKBKG, IRAK1, AKT1 and AKT2. Also mediates ubiquitination of free/unanchored polyubiquitin chain that leads to MAP3K7 activation. Leads to the activation of NF-kappa-B and JUN. May be essential for the formation of functional osteoclasts. Seems to also play a role in dendritic cells (DCs) maturation and/or activation. Represses c-Myb-mediated transactivation, in B-lymphocytes. Adapter protein that seems to play a role in signal transduction initiated via TNF receptor, IL-1 receptor and IL-17 receptor. Regulates osteoclast differentiation by mediating the activation of adapter protein complex 1 (AP-1) and NF-kappa-B, in response to RANK-L stimulation. Together with MAP3K8, mediates CD40 signals that activate ERK in B-cells and macrophages, and thus may play a role in the regulation of immunoglobulin production.